Reaction: 2 RCl + 2 H2O = 2 RH + H2O2 + 2 chloride
Not balanced or not checked.
Compounds:
- RCl (MNXM727299; seedM:cpd11847), Cl*, charge 0, SMILES [*]Cl
- H2O (WATER; mnx:WATER), H2O, charge 0, SMILES [H]O[H]
- RH (MNXM730255; seedM:cpd11855), *, charge 0, SMILES [*]
- H2O2 (MNXM732620; chebi:16240), H2O2, charge 0, SMILES [H]OO[H]
- chloride (MNXM735978; chebi:17996), Cl, charge -1, SMILES [Cl-]

The same reaction in each source database:
- ModelSEED: H2O2 + 2 Cl- + 2 RH = 2 H2O + 2 RCl

Names: Chloride:hydrogen-peroxide oxidoreductase; chloride peroxidase
EC numbers: 1.11.1.10 (chloride peroxidase)
Source identifiers: ModelSEED rxn05762
MetaNetX MNXR135026
